N-dodecanoyl-(2S)-hydroxyglycine (cpd38265) in ModelSEED biochemistry

formula C14H26NO4, charge -1; SMILES CCCCCCCCCCCC(=O)N[C@@H](O)C(=O)[O-]; InChIKey JHNQOAIDMUHKEW-ZDUSSCGKSA-M

Synonyms: (2S)-(dodecanoylamino)(hydroxy)acetate; (2S)-hydroxy(lauroylamino)acetate

ChEBI 142693

Formed in:
- O2 + 2 L-Ascorbate + N-dodecanoylglycine => H2O + 2 H+ + 2 Ascorbate radical + N-dodecanoyl-(2S)-hydroxyglycine (rxn54491)
Consumed in:
- N-dodecanoyl-(2S)-hydroxyglycine <=> Glyoxalate + Dodecanamide (rxn54511)